RHEA:31807: alpha-guaiene synthase

Enzyme classification: EC 4.2.3.87, alpha-guaiene synthase
Equation: (2E,6E)-farnesyl diphosphate = alpha-guaiene + diphosphate
Left side:
- (2E,6E)-farnesyl diphosphate [2-trans,6-trans-farnesyl diphosphate(3−)]: CHEBI:175763; formula C15H25O7P2, charge -3; SMILES CC(C)=CCC/C(C)=C/CC/C(C)=C/COP(=O)([O-])OP(=O)([O-])[O-]
Right side:
- alpha-guaiene [α-guaiene]: CHEBI:63443; formula C15H24, charge 0; SMILES C=C(C)[C@@H]1CC[C@H](C)C2=C(C1)[C@@H](C)CC2
- diphosphate [diphosphate(3−)]: CHEBI:33019; formula HO7P2, charge -3; SMILES O=P([O-])([O-])OP(=O)([O-])O
Reaction SMILES (left to right): CC(C)=CCC/C(C)=C/CC/C(C)=C/COP(=O)([O-])OP(=O)([O-])[O-]>>C=C(C)[C@@H]1CC[C@H](C)C2=C(C1)[C@@H](C)CC2.O=P([O-])([O-])OP(=O)([O-])O
Status: approved, chemically balanced.
Cross-references: MetaCyc RXN-8556; KEGG R09887

Enzymes curated in Swiss-Prot (4 proteins, 2 organisms):
- Aquilaria crassna (Eagle wood): C2, Delta-guaiene synthase 1 (D0VMR6; experimental; PMID:20959422); C3, Delta-guaiene synthase 2 (D0VMR7; experimental; PMID:20959422); C4, Delta-guaiene synthase 3 (D0VMR8; experimental; PMID:20959422)
- Pogostemon cablin (Patchouli) (Mentha cablin): Patchoulol synthase (Q49SP3; experimental; PMID:16970904, PMID:20148554, PMID:2171435)

Literature: PMID:9442047, PMID:20959422, PMID:16970904
